Organism: Chlamydia trachomatis serovar D (strain ATCC VR-885 / DSM 19411 / UW-3/Cx)

Member: Phosphoenolpyruvate carboxykinase [GTP], gene pckG (CT_710), UniProt O84716, EC 4.1.1.32
  oxaloacetate + GTP = phosphoenolpyruvate + GDP + CO2 [RHEA:10388]
  Cofactors: Mn(2+)
  Location: Cytoplasm
  Evidence for the pathway: by sequence model
Member: Glucose-6-phosphate isomerase, gene pgi (CT_378), UniProt P0CD72, EC 5.3.1.9
  alpha-D-glucose 6-phosphate = beta-D-fructose 6-phosphate [RHEA:11816]
  Location: Cytoplasm
  Function: Catalyzes the reversible isomerization of glucose-6-phosphate to fructose-6-phosphate.
  Evidence for the pathway: by sequence model
Member: Triosephosphate isomerase, gene tpiA (CT_328), UniProt O84332, EC 5.3.1.1
  D-glyceraldehyde 3-phosphate = dihydroxyacetone phosphate [RHEA:18585]
  Location: Cytoplasm
  Function: Involved in the gluconeogenesis. Catalyzes stereospecifically the conversion of dihydroxyacetone phosphate (DHAP) to D-glyceraldehyde-3-phosphate (G3P).
  Evidence for the pathway: by sequence model

Pathway: gluconeogenesis (carbohydrate biosynthesis) in Chlamydia trachomatis serovar D (strain ATCC VR-885 / DSM 19411 / UW-3/Cx).
